Mestranol
Rodentia, Comparative Toxicogenomics Database, MeSH D008656

Effects on cell and tissue processes:
- Mestranol results in increased positive regulation of intracellular estrogen receptor signaling pathway, in Uterus (PMID 30192161)
